MNXR179138: Ornithine aminotransferase

Reaction: L-glutamate 5-semialdehyde + L-glutamate = 2-oxoglutarate + H(+) + ornithine
Mass and charge balanced.

The same reaction in each source database:
- ModelSEED rxn30091 (Ornithine aminotransferase; CAR2; L-Ornithine:2-oxo-acid aminotransferase): 2-Oxoglutarate + Ornithine = L-Glutamate + L-Glutamate5-semialdehyde
- ModelSEED rxn34570 (L-Ornithine:2-oxo-acid aminotransferase; Ornithine aminotransferase; R_ORNTArm): 2-Oxoglutarate + Ornithine = L-Glutamate + L-Glutamate5-semialdehyde
